Phenylpropanolamine
organism not stated, Comparative Toxicogenomics Database, MeSH D010665

Effects on cell and tissue processes:
- Phenylpropanolamine inhibits the reaction [Medetomidine inhibits the reaction [[Colforsin results in increased cAMP biosynthetic process] which results in increased abundance of Cyclic AMP]] (PMID 20217639)
- [Linezolid co-treated with Phenylpropanolamine] results in increased regulation of blood pressure, in Cardiovascular System (PMID 14531724)
